Caption: EGFR cellular signaling pathway () (Permission granted by the American Thoracic Society).
Paper: Chronicles of EGFR Tyrosine Kinase Inhibitors: Targeting EGFR C797S Containing Triple Mutations. Krishna Babu Duggirala, et al. Biomol Ther (Seoul). 2022 Jan 1;30(1):19-27. PMC8724843, F1
Pathway figure: Chronicles of EGFR Tyrosine Kinase Inhibitors: Targeting EGFR C797S Containing Triple Mutations
